Organism: Saccharomyces cerevisiae S288C

Components:
1. APM3 (AP-3 complex subunit mu, UniProt P38153)
2. APL6 (AP-3 complex subunit beta, UniProt P46682)
3. APS3 (AP-3 complex subunit sigma, UniProt P47064)
4. APL5 (AP-3 complex subunit delta, UniProt Q08951)

Evidence: biological system reconstruction evidence based on inference from background scientific knowledge used in manual assertion (ECO:0005547)

Complex: Adapter complex AP-3
Complex Portal accession: CPX-535

Probably acts in clathrin-independent traffic of membrane proteins from the Golgi apparatus to vacuoles.

Properties: By similarity to AP-1 (CPX-532), consists of a core complex with two appendages projecting from the large (L) subunits via flexible linkers which bind a variety of regulatory proteins which may contribute to substrate specificity.

Gene Ontology: intracellular protein transport (GO:0006886); AP-3 adaptor complex (GO:0030123); Golgi to vacuole transport (GO:0006896)